Curated chemical-gene interactions, Comparative Toxicogenomics Database
Organism: organism not stated

Interactions in context:
- TYR protein results in increased oxidation of the compound (PMID 19944085)

Compound: anisole (MeSH C060998)
